Causal activity model. Organism: Mus musculus.

1. branched-chain-amino-acid:2-oxoglutarate transaminase activity, enabled by Bcat1 [direct assay: PMID 14755340]
   2-oxoglutarate(2-) + unnamed entity => L-glutamate(1-) + unnamed entity
   occurs in: cytosol [PMID 14755340]
   part of: L-leucine catabolic process [PMID 14755340]
   is causally upstream of, positive effect (+) step 8 (protein-containing complex branched-chain 2-oxo acid dehydrogenase activity)

2. [3-methyl-2-oxobutanoate dehydrogenase (acetyl-transferring)] kinase activity, enabled by Bckdk [direct assay, mutant phenotype: PMID 16875466, PMID 9611264]
   ATP(4-) + Bckdha => ADP(3-) [PMID 16875466]
   occurs in: mitochondrial matrix
   part of: negative regulation of amino acid metabolic process [PMID 16875466]
   directly negatively regulates (-) step 8 (protein-containing complex branched-chain 2-oxo acid dehydrogenase activity) [mutant phenotype: PMID 16875466]

3. protein serine/threonine phosphatase activity, enabled by Ppm1k [direct assay: PMID 19411760]
   water + Bckdha => hydrogenphosphate [PMID 19411760]
   occurs in: mitochondrial matrix [PMID 17374715]
   part of: positive regulation of amino acid metabolic process [PMID 19411760]
   directly positively regulates (+) step 8 (protein-containing complex branched-chain 2-oxo acid dehydrogenase activity) [mutant phenotype: PMID 19411760]

4. branched-chain amino acid transmembrane transporter activity, enabled by Slc25a44 [direct assay: PMID 31435015]
   ends in: mitochondrial matrix
   occurs in: mitochondrial inner membrane [PMID 31435015]
   part of: branched-chain amino acid transport [PMID 31435015]
   primary input: L-alpha-amino acid zwitterion
   starts from: cytosol
   is causally upstream of step 5 (Bcat2 branched-chain-amino-acid:2-oxoglutarate transaminase activity)

5. branched-chain-amino-acid:2-oxoglutarate transaminase activity, enabled by Bcat2 [mutant phenotype: PMID 14755340]
   2-oxoglutarate(2-) => L-glutamate(1-)
   occurs in: mitochondrial matrix [PMID 14755340]
   part of: L-leucine catabolic process [PMID 14755340]
   provides input for step 8 (protein-containing complex branched-chain 2-oxo acid dehydrogenase activity)

6. methylcrotonoyl-CoA carboxylase activity, enabled by protein-containing complex (made of Mccc1, Mccc2) [genetic interaction: PMID 28380376]
   hydrogencarbonate + ATP(4-) + 3-methylbut-2-enoyl-CoA(4-) => trans-3-methylglutaconyl-CoA + hydrogenphosphate + ADP(3-)
   occurs in: mitochondrial matrix [PMID 41435818]
   part of: L-leucine catabolic process [PMID 41013574, PMID 41435818]
   provides input for step 7 (Auh methylglutaconyl-CoA hydratase activity)

7. methylglutaconyl-CoA hydratase activity, enabled by Auh [sequence orthology: PMID 12434311]
   water + trans-3-methylglutaconyl-CoA => (3S)-3-hydroxy-3-methylglutaryl-CoA(5-)
   occurs in: mitochondrial matrix [PMID 10072761]
   part of: L-leucine catabolic process [PMID 12434311]

8. branched-chain 2-oxo acid dehydrogenase activity, enabled by protein-containing complex (made of Bckdha, Bckdhb) [direct assay, mutant phenotype: PMID 31435015, PMID 9611264]
   coenzyme A(4-) + NAD(1-) => carbon dioxide + NADH(2-)
   occurs in: mitochondrial matrix [PMID 9611264]
   part of: L-leucine catabolic process [PMID 31435015, PMID 6304077]
   provides input for step 9 (Dbt dihydrolipoamide branched chain acyltransferase activity)

9. dihydrolipoamide branched chain acyltransferase activity, enabled by Dbt [mutant phenotype: PMID 16579849]
   occurs in: mitochondrial matrix [PMID 16579849]
   part of: L-leucine catabolic process [PMID 16579849]
   is causally upstream of, positive effect (+) step 11 (Ivd 3-methylbutanoyl-CoA dehydrogenase activity)
   provides input for step 10 (Dld dihydrolipoyl dehydrogenase (NADH) activity)

10. dihydrolipoyl dehydrogenase (NADH) activity, enabled by Dld [mutant phenotype: PMID 9405644]
   occurs in: mitochondrial matrix [PMID 15356189]
   provides input for step 8 (protein-containing complex branched-chain 2-oxo acid dehydrogenase activity)

11. 3-methylbutanoyl-CoA dehydrogenase activity, enabled by Ivd [direct assay, mutant phenotype: PMID 30709776, PMID 6304077]
   isovaleryl-CoA(4-) + FAD(3-) => 3-methylbut-2-enoyl-CoA(4-) + FADH2(2-)
   occurs in: mitochondrial matrix [PMID 40774607]
   part of: L-leucine catabolic process [PMID 6304077]
   provides input for step 6 (protein-containing complex methylcrotonoyl-CoA carboxylase activity)

Gene products: Auh, Bcat1, Bcat2, Bckdha, Bckdhb, Bckdk, Dbt, Dld, Ivd, Mccc1, Mccc2, Ppm1k, Slc25a44

Model: Branched-chain amino acid catabolic process 1(Mouse)